# TRIBOA
KEGG compound C15771
Also called: 2,4,7-Trihydroxy-2H-1,4-benzoxazin-3(4H)-one

## Properties
  Formula: C8H7NO5
  Exact mass: 197.0324
  Mol weight: 197.1449

## Cross-references
  PubChem: 47205097
  ChEBI: 63746
  NIKKAJI: J2.710.714A
